SLC25A22 (solute carrier family 25 (mitochondrial carrier: glutamate), member 22)
Signalling relations curated in SPIKE. Organism: Homo sapiens.

Interacts with: TSC22D1 (Y2H) [PMID 17145710, 17353931]; PSMD13 (IP) [PMID 17353931]; WRAP73 (Y2H) [PMID 17145710]; CASP4 (Y2H) [PMID 17145710, 17353931]; TNFRSF14 (Y2H) [PMID 17145710, 17353931]